MNXR202709: reaction in the MetaNetX namespace

Reaction: 1-O-alkyl-2,3-diacylglycerol + CoA = 1-O-alkyl-3-acylglycerol + an acyl-CoA
Not balanced or not checked.
Compounds:
- 1-O-alkyl-2,3-diacylglycerol (MNXM32701; chebi:36727), C5H5O5*3, charge 0, SMILES [*]OCC(COC([*])=O)OC([*])=O
- CoA (MNXM727276; chebi:57287), C21H32N7O16P3S, charge -4, SMILES CC(C)(COP(=O)([O-])OP(=O)([O-])OC[C@H]1O[C@@H](N2C=NC3=C2N=CN=C3N)[C@H](O)[C@@H]1OP(=O)([O-])[O-])[C@@H](O)C(=O)NCCC(=O)NCCS
- 1-O-alkyl-3-acylglycerol (MNXM413510; chebi:76225), C4H6O4*2, charge 0, SMILES [*]OCC(O)COC([*])=O
- an acyl-CoA (MNXM729257; chebi:58342), C22H31N7O17P3S*, charge -4, SMILES [*]C(=O)SCCNC(=O)CCNC(=O)[C@H](O)C(C)(C)COP(=O)([O-])OP(=O)([O-])OC[C@H]1O[C@@H](N2C=NC3=C2N=CN=C3N)[C@H](O)[C@@H]1OP(=O)([O-])[O-]

The same reaction in each source database:
- Rhea 77663: 1-O-alkyl-3-acylglycerol + an acyl-CoA = 1-O-alkyl-2,3-diacylglycerol + CoA
